Bop1: innate immunity interactions
Curated in InnateDB. Organism: Mus musculus.

- Eed physically associates with Bop1 (physical association). coimmunoprecipitation, stem cell, embryo, PMID 24457600